Caption: The hypothesis of de novo sphingolipid pathways shows the synthesis of ceramide and sphingomyelin reported by Lumsangkul et al. []. The ceramide synthesis pathway could be blocked by FB1 indicated by red line.
Paper: Mycotoxin Fumonisin B1 Interferes Sphingolipid Metabolisms and Neural Tube Closure during Early Embryogenesis in Brown Tsaiya Ducks. Chompunut Lumsangkul, et al. Toxins (Basel). 2021 Nov;13(11):743. PMC8619080, F6
Pathway figure: Mycotoxin Fumonisin B1 Interferes Sphingolipid Metabolisms and Neural Tube Closure during Early Embryogenesis in Brown Tsaiya Ducks
